Toll-like receptor signaling pathways containing P
Porphyromonas gingivalis infection-induced tissue and bone transcriptional profiles. Archana Meka, et al. Mol Oral Microbiol. ;25(1):61-74. PMC3001241, F2

Toll-like receptor signaling pathways containing P. gingivalis differentially regulated genes in calvarial tissue at P ≤ 0.05, adopted from Pathway Express and using the Kyoto Encyclopedia of Genes and Genomes nomenclature. Red indicates up regulation, blue indicates repressed, and green indicates no change in gene expression. +P indicates phosphorylation, and −P indicates dephosphorylation. An arrow indicates a molecular interaction resulting in proinflammatory, chemotactic effects, and down-regulation of antiviral and T cell chemotactic effects.

Automatic matches of the figure's words to Homo sapiens gene names (unchecked): TLR2, RAC1, TLR6, TOLLIP, TIRAP, FADD, CASP8, KY, LBP, MYD88, CD14, TAB1, TAB2, IRAK4, TLR4, TRAF6, CD40, CD80, IRF5, CD86, TLR9, IRF3, TLR3, TRAF3
